Curated chemical-gene interactions, Comparative Toxicogenomics Database
Organism: Cricetulus griseus

The compound results in increased mutagenesis of gene:
- HPRT1 (PMID 1423875)

Interactions in context:
- FANCG protein results in decreased susceptibility to the compound (PMID 17097336)
- XRCC5 protein affects the susceptibility to the compound (PMID 17361020)

Compound: lead chromate (MeSH C031895)
